# N-linked tetrasaccharide sulfotransferase
KEGG ortholog K29118
Symbol: agl31
EC: 2.8.2.-
